EC 1.14.14.187: rhazimal synthase

Reaction catalysed:
- (19E)-geissoschizine + reduced [NADPH--hemoprotein reductase] + O2 = rhazimal + oxidized [NADPH--hemoprotein reductase] + 2 H2O + H(+)
Comments:
- A heme-thiolate protein (P450) isolated from the plant Alstonia scholaris (blackboard tree).
Class: Oxidoreductases (EC 1.-.-.-) > Acting on paired donors, with incorporation or reduction of molecular oxygen. The oxygen incorporated need not be derived from O2 (EC 1.14.-.-) > With reduced flavin or flavoprotein as one donor, and incorporation of one atom of oxygen (EC 1.14.14.-)
Rhea reactions: (19E)-geissoschizine + reduced [NADPH--hemoprotein reductase] + O2 = rhazimal + oxidized [NADPH--hemoprotein reductase] + 2 H2O + H(+) (RHEA:79619)
Cofactors recorded on its proteins: heme (1)
Pathways recorded on its proteins:
- Alkaloid biosynthesis (1)

Swiss-Prot proteins (1 in 1 organisms):
- Alstonia scholaris (Dogbane) (Echites scholaris): RHS (A0A9E7S4M3)
